Reaction: 3-hydroxy-1-(4-hydroxy-3-methoxyphenyl)propan-1-one + glutathione disulfide = glutathione + (2S)-2-(glutathion-S-yl)-3-hydroxy-1-(4-hydroxy-3-methoxyphenyl)propan-1-one
Mass and charge balanced.

The same reaction in each source database:
- MetaCyc: (2S)-2-(glutathion-S-yl)-3-hydroxy-1-(4-hydroxy-3-methoxyphenyl)propan-1-one + glutathione => 3-hydroxy-1-(4-hydroxy-3-methoxyphenyl)propan-1-one + glutathione disulfide
- ModelSEED: GSH + GS-HPV I = Oxidized glutathione + HPV

Names: RXN-10904.c

Source identifiers: MetaCyc RXN-10904, ModelSEED rxn21209
MetaNetX MNXR116583
